# MAP kinase substrate 1
KEGG ortholog K20725
Symbol: MKS1

## Pathways
- MAPK signaling pathway - plant (map04016)

## Genes in model organisms
- Arabidopsis thaliana (thale cress): MKS1
- Oryza sativa japonica (Japanese rice): 107278628, 9268455, 9268987

## References
- Andreasson E et al. The MAP kinase substrate MKS1 is a regulator of plant defense responses. EMBO J 24:2579-89 (2005) PMID:15990873
